ligand
Organism: Homo sapiens
Source: DGIdb, functional category of intercellular communication

Members (238):
1. ADA2, ADIPOQ, ADM, ADM2, AGT, AMBN, AMELX, AMH, ANGPTL3, ANGPTL8, APELA, APLN, AREG, ARTN, BDNF, BGLAP, BMP1, BMP10, BMP15, BMP2, BMP3, BMP4, BMP5, BMP6, BMP7, BMP8A, BMP8B, BTC, C1QTNF12, C1QTNF9, CALCA, CCK, CCL25, CCN3, CCN6, CD320, CDNF, CGA, CGB1, CGB2, CGB7, CGB8, CHGB, CLCF1, CLEC11A, COPA, CRH, CRIPTO3, CSF1, CSF2
2. CSF3, CSH1, CSH2, CSHL1, CSPG5, CXCL1, CXCL12, DKK1, EDN1, EDN2, EDN3, EFEMP1, EGF, ENDOU, ENHO, EPGN, EPO, EREG, ERFE, FBN2, FGF1, FGF10, FGF11, FGF12, FGF13, FGF14, FGF16, FGF17, FGF18, FGF19, FGF2, FGF20, FGF21, FGF22, FGF23, FGF3, FGF4, FGF5, FGF6, FGF7, FGF8, FGF9, FNDC5, GALP, GAST, GCG, GDF1, GDF10, GDF11, GDF15
3. GDF2, GDF3, GDF5, GDF6, GDF7, GDF9, GDNF, GH1, GH2, GIP, GKN1, GMFB, GMFG, GNRH1, GNRH2, GPHA2, GPHB5, GPI, GRN, GUCA2A, HAMP, HBEGF, HDGF, HDGFL3, HGF, IAPP, IGF1, IGF2, IL10, IL11, IL12A, IL12B, IL2, IL3, IL34, IL4, IL5, IL6, IL7, IL9, INHA, INHBA, INHBB, INHBC, INHBE, INS, INS-IGF2, INSL3, INSL4, INSL5
4. INSL6, JAG1, JAG2, KITLG, KL, KNG1, LACRT, LEFTY1, LEFTY2, LEP, LHB, LIF, MACC1, MANF, MDK, METRN, METRNL, MIA, MLN, MSTN, NENF, NGF, NMB, NODAL, NPPA, NPPB, NPPC, NRG1, NRG2, NRG3, NRG4, NRTN, NTF3, NTF4, OGN, OSGIN1, OSGIN2, OSM, OSTN, PDGFA, PDGFB, PDGFC, PDGFD, PGF, POMC, PPBP, PPY, PRL, PRLH, PROK1
5. PSPN, PTH, PTHLH, PTN, PYY, RABEP1, REG1A, REG3A, RETN, RETNLB, RLN1, RLN2, RLN3, SCT, SST, STC1, STC2, TFF1, TG, TGFA, TGFB1, TGFB2, TGFB3, THBS4, THPO, TSHB, TTR, TYMP, UCN2, UCN3, UTS2, UTS2B, VEGFA, VEGFB, VEGFC, VEGFD, VGF, VIP